# 3-Deoxy-D-glycero-D-galacto-non-2-ulopyranosonate
KEGG compound C20934
Also called: 3-Deoxy-D-glycero-D-galacto-non-2-ulosonic acid; 2-Keto-3-deoxy-D-glycero-D-galacto-nononic acid; KDN; Deaminated neuraminic acid; Ketodeoxynonulonic acid; 3-Deoxy-D-glycero-D-galacto-non-2-ulopyranosonic acid

Properties:
  Formula: C9H16O9
  Exact mass: 268.0794
  Mol weight: 268.22

Reactions:
  3-Deoxy-D-glycero-D-galacto-non-2-ulopyranosonate 9-phosphate + H2O <=> 3-Deoxy-D-glycero-D-galacto-non-2-ulopyranosonate + Orthophosphate (R11440, EC 3.1.3.103)
  CTP + 3-Deoxy-D-glycero-D-galacto-non-2-ulopyranosonate <=> Diphosphate + CMP-3-deoxy-D-glycero-D-galacto-non-2-ulopyranosonate (R11441, EC 2.7.7.92)

Pathways:
  O-Antigen nucleotide sugar biosynthesis (map00541)
  Metabolic pathways (map01100)
  Biosynthesis of nucleotide sugars (map01250)

Modules:
  CMP-KDN biosynthesis, Man-6P => CMP-KDN (M00954)

Classification:
  Nucleotide sugars [br08020.html] > Monosaccharides vs nucleotides

Cross-references:
  PubChem: 254741396
  PDB-CCD: KDM[PDBj] KDN[PDBj]
